8-Oxo-dGDP (cpd21409) in ModelSEED biochemistry

formula C10H11N5O11P2, charge -4, mass 443.0; SMILES Nc1nc2c([n-]c(=O)n2[C@H]2C[C@H](O)[C@@H](COP(=O)([O-])OP(=O)([O-])[O-])O2)c(=O)[nH]1; InChIKey TWASSXBZBPICSS-VPENINKCSA-J

Synonyms: 2'-deoxy-7,8-dihydro-8-oxo-guanosine 5'-diphosphate; 2'-deoxy-8-oxo-5'-O-[(phosphonatooxy)phosphinato]-7,8-dihydroguanosine; 7,8-dihydro-8-oxo-dGDP; 8-oxo-7,8-dihydro-2'-dGDP; 8-oxo-7,8-dihydro-2'-deoxyguanosine 5'-diphosphate; 8-oxo-dGDP trianion

KEGG C20176; MetaCyc CPD-13853; ChEBI 63715

Formed in:
- H2O + 8-Oxo-dGTP => Phosphate + H+ + 8-Oxo-dGDP (rxn54771)
Consumed in:
- H2O + 8-Oxo-dGDP => Phosphate + 8-Oxo-dGMP (rxn16716, EC 3.6.1.58)